squalene hydro-lyase (tetrahymanol forming)
KEGG reaction R02875

[Equation]
Squalene + H2O <=> Tetrahymanol

[Compounds]
* H2O (C00001, H2O)
* Squalene (C00751, C30H50)
* Tetrahymanol (C06083, C30H52O)

[Substrate-product pairs]
* Squalene / Tetrahymanol (RC01579)

[Pathways]
* Sesquiterpenoid and triterpenoid biosynthesis (map00909)
* Biosynthesis of secondary metabolites (map01110)

[Enzymes]
* tetrahymanol synthase (EC 4.2.1.123)

[Orthologs]
* tetrahymanol synthase (THC1, K26054)

[Comment]
* multi-step reaction

[Cross-references]
* RHEA: 30678

[References]
* Saar J et al. Purification and some properties of the squalene-tetrahymanol cyclase from Tetrahymena thermophila. Biochim Biophys Acta 1075:93-101 (1991) PMID:1892870
